L-Oleandrosyl-oleandolide
KEGG compound C11992

Properties
- Formula: C27H46O10
- Exact mass: 530.3091
- Mol weight: 530.65

Reactions
- L-Olivosyl-oleandolide + S-Adenosyl-L-methionine <=> L-Oleandrosyl-oleandolide + S-Adenosyl-L-homocysteine (R06456, EC 2.1.1.239)
- L-Oleandrosyl-oleandolide + dTDP-D-desosamine <=> Oleandomycin + dTDP (R06457)

Pathways
- Biosynthesis of 12-, 14- and 16-membered macrolides (map00522)
- Metabolic pathways (map01100)
- Biosynthesis of secondary metabolites (map01110)

Modules
- Oleandomycin biosynthesis, malonyl-CoA + methylmalonyl-CoA => 8,8a-deoxyoleandolide => oleandomycin (M00775)

Classification
- Lipids > PK  Polyketides > PK04 Macrolides and lactone polyketides

Cross-references
- PubChem: 14153
- ChEBI: 29613
- LIPIDMAPS: LMPK04000033
- J-GLOBAL: J2.779.893D
